auxin influx carrier (AUX1 LAX family)
KEGG ortholog K13946
Symbol: AUX1, LAX

## Pathways
- Plant hormone signal transduction (map04075)

## Genes in model organisms
- Arabidopsis thaliana (thale cress): LAX3, LAX2, AUX1, LAX1
- Oryza sativa japonica (Japanese rice): OsJ_04119, 4332229, 4338948, OsJ_30723, 4349885

## Cross-references
- TC: 2.A.18.1

## References
- Bennett MJ et al. Arabidopsis AUX1 gene: a permease-like regulator of root gravitropism. Science 273:948-50 (1996) PMID:8688077
- Grebe M et al. Cell polarity signaling in Arabidopsis involves a BFA-sensitive auxin influx pathway. Curr Biol 12:329-34 (2002) doi:10.1016/S0960-9822(02)00654-1
- Vandenbussche F et al. The auxin influx carriers AUX1 and LAX3 are involved in auxin-ethylene interactions during apical hook development in Arabidopsis thaliana seedlings. Development 137:597-606 (2010) doi:10.1242/dev.040790
